Participants:
- 2-oxoglutarate [2-oxoglutarate(2−)] (inside): CHEBI:16810; formula C5H4O5, charge -2; SMILES O=C([O-])CCC(=O)C(=O)[O-]
- 2-oxoglutarate [2-oxoglutarate(2−)] (outside): CHEBI:16810; formula C5H4O5, charge -2; SMILES O=C([O-])CCC(=O)C(=O)[O-]
Reaction SMILES (left to right): O=C([O-])CCC(=O)C(=O)[O-]>>O=C([O-])CCC(=O)C(=O)[O-]
Status: approved, transport across a membrane, chemically balanced.

Enzymes curated in Swiss-Prot (7 proteins, 7 organisms):
- Homo sapiens (Human): SLC22A7, Solute carrier family 22 member 7 (Q9Y694; experimental; PMID:11327718)
- Mus musculus (Mouse): Slc22a7, Solute carrier family 22 member 7 (Q91WU2; experimental; PMID:12065749)
- Rattus norvegicus (Rat): Slc22a7, Solute carrier family 22 member 7 (Q5RLM2; experimental; PMID:9650585)
- Bos taurus (Bovine): SLC22A7, Solute carrier family 22 member 7 (A6QLW8; by similarity)
- Oryctolagus cuniculus (Rabbit): SLC22A7, Solute carrier family 22 member 7 (Q3YAW7; by similarity)
- Pongo abelii (Sumatran orangutan) (Pongo pygmaeus abelii): SLC22A7, Solute carrier family 22 member 7 (Q5R540; by similarity)
- Sus scrofa (Pig): SLC22A7, Solute carrier family 22 member 7 (Q1RPP5; by similarity)

Literature: PMID:12065749, PMID:11327718

These participants make up RHEA:76231: 2-oxoglutarate(in) = 2-oxoglutarate(out)
